Pathway figure: Inferring alterations in cell-to-cell communication in HER2+ breast cancer using secretome profiling of three cell models
Paper: Inferring alterations in cell-to-cell communication in HER2+ breast cancer using secretome profiling of three cell models. David J. Klinke, et al. Biotechnol Bioeng. ;111(9):1853-1863. PMC4423606, F4
Text mining of the figure suggests these Homo sapiens genes: TPI1, GPI, PFKFB1, G6PD, ALDOA, PGAM1

Caption: Functional annotation of the identified proteins using enrichment of biological pathways and gene ontology (GO) terms in DAVID (Panel A: TOP - antigen presentation cluster, BOTTOM - metabolism cluster). Green block indicated that a particular gene (columns) that is associated with a given pathway/GO term (rows) was identified in the secretome (BT-474 - red, SKBR3 - black, both cell lines - blue). Black regions of the grid indicate that GO association for a gene has not been reported. Graphical summaries of the MHC class I pathway (Panel B) and the glycolysis/gluconeogenesis pathway (Panel C) obtained from the KEGG Pathway database were annotated with the identified proteins (BT-474 secretome - red star, SKBR3 secretome - black star, secretomes from both cell lines - blue star).
